Relations of Homo sapiens MRPL38 in Comparative Toxicogenomics Database, through Pathway Commons

MRPL38 is affected by 4,4'-sulfonyldiphenol [PMID 34186270]; acrolein [PMID 32699268]; alpha-pinene [PMID 32699268]; aristolochic acid A [PMID 33212167]; benzo[a]pyrene [PMID 20106945]; cadmium atom [PMID 35301059]; copper(II) sulfate [PMID 19549813]; ivermectin [PMID 32959892]; ozone [PMID 32699268]; ribonucleotide; sodium dodecyl sulfate [PMID 31734321]; volatile organic compound [PMID 32699268].